Plata2010_P_falciparum_iTH366 (BioModels MODEL1007060000): Hemoglobin digestion
Organism: Plasmodium falciparum
1 reaction.

1. HMGLB
   Hemoglobin_R => 36 L Alanine + 6 L Arginine + 10 L Asparagine + 15 L Aspartate + 3 L Cysteine + 12 L Glutamate + 4 L Glutamine + 20 Glycine_C2H5NO2 + 19 L Histidine + 36 L Leucine + 22 L Lysine + 5 L Methionine + 15 L Phenylalanine + 14 L Proline + 16 L Serine + 16 L Threonine + 3 L Tryptophan + 6 L Tyrosine + 31 L Valine  (cytosol)